AMP biosynthesis via de novo pathway in Koribacter versatilis (strain Ellin345)

Class: Purine metabolism

Sub-pathway: AMP from IMP
Step 1 of 2: Adenylosuccinate synthetase, gene purA (Acid345_3868), UniProt Q1IJT2, EC 6.3.4.4
  IMP + L-aspartate + GTP = N(6)-(1,2-dicarboxyethyl)-AMP + GDP + phosphate + 2 H(+) [RHEA:15753]
  Cofactors: Mg(2+)
  Location: Cytoplasm
  Evidence for the pathway: by sequence model
